Curated chemical-gene interactions, Comparative Toxicogenomics Database
Organism: Salmo salar

Effects on cell and tissue processes:
- [Dichlorodiphenyl Dichloroethylene affects regulation of cellular amino acid metabolic process] which results in decreased abundance of the compound, in Hepatocytes, Cells, Cultured (PMID 29148584)

Compound: acetyltaurine (MeSH C083076)
